pentanal + NADP(+) + H2O = pentanoate + NADPH + 2 H(+)
Rhea reaction RHEA:76663

Left side:
- pentanal: CHEBI:84069; formula C5H10O, charge 0; SMILES CCCCC=O
- NADP(+) [NADP(3−)]: CHEBI:58349; formula C21H25N7O17P3, charge -3; SMILES NC(=O)c1ccc[n+]([C@@H]2O[C@H](COP(=O)([O-])OP(=O)([O-])OC[C@H]3O[C@@H](n4cnc5c(N)ncnc54)[C@H](OP(=O)([O-])[O-])[C@@H]3O)[C@@H](O)[C@H]2O)c1
- H2O [water]: CHEBI:15377; formula H2O, charge 0; SMILES O
Right side:
- pentanoate [valerate]: CHEBI:31011; formula C5H9O2, charge -1; SMILES CCCCC(=O)[O-]
- NADPH [NADPH(4−)]: CHEBI:57783; formula C21H26N7O17P3, charge -4; SMILES NC(=O)C1=CN([C@@H]2O[C@H](COP(=O)([O-])OP(=O)([O-])OC[C@H]3O[C@@H](n4cnc5c(N)ncnc54)[C@H](OP(=O)([O-])[O-])[C@@H]3O)[C@@H](O)[C@H]2O)C=CC1
- 2 x H(+) [hydron]: CHEBI:15378; formula H, charge 1; SMILES [H+]
Reaction SMILES (left to right): [H]C(=O)CCCC.NC(=O)C1=CC=C[N+]([C@@H]2O[C@H](COP(=O)([O-])OP(=O)([O-])OC[C@H]3O[C@@H](N4C=NC5=C4N=CN=C5N)[C@H](OP(=O)([O-])[O-])[C@@H]3O)[C@@H](O)[C@H]2O)=C1.[H]O[H]>>CCCCC(=O)[O-].NC(=O)C1=CN([C@@H]2O[C@H](COP(=O)([O-])OP(=O)([O-])OC[C@H]3O[C@@H](N4C=NC5=C4N=CN=C5N)[C@H](OP(=O)([O-])[O-])[C@@H]3O)[C@@H](O)[C@H]2O)C=CC1.[H+].[H+]
Status: approved, chemically balanced.
Gene Ontology function: GO:0033721 aldehyde dehydrogenase (NADP+) activity
Specific form of: a short-chain fatty aldehyde + NADP(+) + H2O = a short-chain fatty acid + NADPH + 2 H(+) (RHEA:76967)

Enzymes curated in Swiss-Prot (1 proteins, 1 organisms):
- Escherichia coli (strain K12): puuC, Gamma-glutamyl-gamma-aminobutyraldehyde dehydrogenase (P23883; experimental; PMID:18668238)

Literature: PMID:18668238
